CellML model: Modeling of bone formation and resorption mediated by parathyroid hormone: response to estrogen/PTH therapy

Publication: PMID 12753937

Bone is a highly organised tissue which provides support and protection. In order to maintain its structural integrity, many new cells must be continually produced and, as such, bone provides an environment for hemopoiesis. Osteoblasts are responsible for the bone formation while osteoclasts are responsible for bone resorption. Knowledge of how the proliferation and differentiation of these two cell types are controlled is important for our understanding of the processes involved in the the growth and degeneration of the human skeleton. Throughout life the skeleton is being remodelled. After maximal skeletal mass has been reached the final adult phase begins, characterised by a continuous loss of boss mass, with the rate of loss increasing with age. Severe bone loss, together with the spontaneous fracturing of the remaining bone, characterised the condition known as osteoporosis.
The prevention and reversal of bone loss requires an in depth understanding of the remodelling process in bone, including the mechanisms underlying bone formation and resorption, and the effects of hormones such as estrogen and parathyroid hormone (PTH). Estrogen deficiency catalyses the pathogenesis of osteoporosis, and it is well established that estrogen administration can prevent post-menopausal bone loss. However, the mechanisms by which estrogen exerts these effects are not fully understood, and estrogen therapy is associated with certain risks and side effects.
To avoid the undesirable risks and side effects associated with estrogen therapy, PTH has been proposed as an alternative therapeutic agent that can replace lost bone and restore bone strength. However, while pulsatile PTH exposure results in bone formation, paradoxically, continuous PTH administration causes net bone loss. To date, the mechanisms underlying these two phenomena remain poorly understood. To address this issue Rattanakul et al. have developed a mathematical model which describes the differentiation of osteoblastic and osteoclastic populations in the bone, based on the differential effects of PTH. They also consider the effects of different estrogen treatment patterns.
The complete original paper reference is cited below:
Modeling of bone formation and resorption mediated by parathyroid hormone: response to estrogen/PTH therapy, Chontita Rattanakul, Yongwimon Lenbury, Nateetip Krishnamara, and David J. Wollkind, 2003,BioSystems, 70, 55-72. PubMed ID: 12753937
This model has been translated into three variant CellML models; the first represents the core model and describes changes in the concentration of PTH, the number of osteoclasts and the number of osteoblasts. The second model builds on this foundation to consider the effects of exogenous PTH administration - both continuous and pulsatile. Finally the third model considers the effects of estrogen administration.

Component x
  values: x = 2
  d(x)/dtime = a1 / (k1 + y) - b1 * x
Component y
  values: y = 1
  d(y)/dtime = epsilon * ((a2 + a3 * x) * y * z / (k2 + x^2) - b2 * y)
Component z
  values: z = 0.15
  d(z)/dtime = epsilon * delta * (a4 * x - (a5 * x * z / (k3 + x) + b3 * z))
Component model_parameters
  values: epsilon = 0.1, delta = 0.9, a1 = 0.05, a2 = 0.009, a3 = 0.675, a4 = 0.01, a5 = 0.005, b1 = 0.1, b2 = 0.3, b3 = 0.01, k1 = 0.1, k2 = 0.5, k3 = 0.025